aluminum phosphide
Homo sapiens, Comparative Toxicogenomics Database, MeSH C001864

Aluminum phosphide results in increased activity of protein:
- REN (PMID 2200784)
